EC 2.1.1.215: tRNA (guanine(26)-N(2)/guanine(27)-N(2))-dimethyltransferase

Reaction catalysed:
- guanosine(26)/guanosine(27) in tRNA + 4 S-adenosyl-L-methionine = N(2)-dimethylguanosine(26)/N(2)-dimethylguanosine(27) in tRNA + 4 S-adenosyl-L-homocysteine + 4 H(+)
Comments:
- The enzyme from Aquifex aeolicus is similar to the TRM1 methyltransferases of archaea and eukarya (see EC 2.1.1.216).
- However, it catalyzes the double methylation of guanines at both positions 26 and 27 of tRNA.
- Formerly EC 2.1.1.32.
Class: Transferases (EC 2.-.-.-) > Transferring one-carbon groups (EC 2.1.-.-) > Methyltransferases (EC 2.1.1.-)
Rhea reactions: guanosine(26)/guanosine(27) in tRNA + 4 S-adenosyl-L-methionine = N(2)-dimethylguanosine(26)/N(2)-dimethylguanosine(27) in tRNA + 4 S-adenosyl-L-homocysteine + 4 H(+) (RHEA:43136)

Swiss-Prot proteins (1 in 1 organisms):
- Aquifex aeolicus (strain VF5): trm1 (O67010)
